MNXR143213: Mannose inositol P 2 ceramide ceramide 1 24C phospholipase C

Reaction: Mannose inositol P 2 ceramide ceramide 1 24C (yeast specific) (MNXM19191) + 100 H2O (WATER) = 100 Ceramide 1 Sphinganinen C240 (MNXM2986) + 100 Mannose inositol P 2 (MNXM5816)
Not balanced or not checked.

The same reaction in each source database:
- BiGG MIP2C124PLC_SC (Mannose inositol P 2 ceramide ceramide 1 24C phospholipase C): H+ + Ceramide 1  Sphinganinen C240  C42H85NO3 + Mannose  inositol P 2 C18H31O22P2 = H2O H2O + 0.01 Mannose  inositol P 2 ceramide  ceramide 1  24C   yeast specific C6000H11500N100O2400P200
